Data on one enzyme class from the literature (BRENDA)
Reaction: protoaphin aglucone = xanthoaphin + H2O

Natural substrates and products:
- Protoaphin aglucone -> ? (protoaphins occur in the hemolymph of the insects and are responsible for the dark color of their bodies); Eriosoma lanigerum [Cameron 1977]

Substrates and products:
- Protoaphin aglucone -> Xanthoaphin + H2O; Dactynotus jaceae, Tuberolachnus salignus, Aphis fabae [Cameron 1977, Banks 1969]
- Protoaphin aglucone -> Xanthoaphin + H2O (ir; product: ir); Eriosoma lanigerum [Cameron 1977]

Inhibitors (-):
- Naphthoresorcinol (i.e. 1,3-dihydroxynaphthalene); Eriosoma lanigerum [Cameron 1977]

Source tissue:
- whole body (insect); Eriosoma lanigerum [Cameron 1977]

Post-translational modification:
- side-chain modification (14-15 glucosamine residues per mol of protein); Eriosoma lanigerum [Cameron 1977]

Subunits:
- monomer (1 * 130000-140000, overestimation of MW in SDS-PAGE is caused by glucosamine residues); Eriosoma lanigerum [Cameron 1977]

Molecular weight:
- 120000 Da (analytical ultracentrifugation); Eriosoma lanigerum [Cameron 1977]

pH optimum:
- 6.6 (enzyme assay at); Eriosoma lanigerum [Cameron 1977]

Temperature optimum:
- 20-22 °C (enzyme assay at); Eriosoma lanigerum [Cameron 1977]

Organic solvents:
- Butanol (stable); Eriosoma lanigerum, Dactynotus jaceae [Cameron 1977]

Purification:
- partial; Eriosoma lanigerum [Cameron 1977]

Enzyme: EC 4.2.1.73: protoaphin-aglucone dehydratase (cyclizing).
Class: Lyases > Carbon-oxygen lyases > Hydro-lyases
Synonyms: Dehydratase, protoaphin aglucone (cyclizing), Protoaphin dehydratase, Protoaphin dehydratase (cyclizing)
Protein:
- Dactynotus jaceae, Aphis fabae, Tuberolachnus salignus [Cameron 1977, Banks 1969]
- Hausmann, wolly aphid, hemiptera; Eriosoma lanigerum [Cameron 1977]

References:
[Cameron 1977] Cameron, D.W.; Sawyer, W.H.; Trikojus, V.M. Colouring matters of the Aphidoidea XLII. Purification and properties of the cyclising enzyme [protoaphin dehydratase (cyclising)] concerned with pigment transformations in the wooly aphid Eriosoma lanigerum Hausmann (Hemiptera: Insecta) (1977), Aust. J. Biol. Sci., 30, 173-181.
[Banks 1969] Banks, H.J.; Cameron, D.W.; Craik, J.C.A. Colouring matters of the Aphidoidea. Part XXXVII. Some further constituents of Tuberolachnus salignus and their relevance to the stereochemistry of protoaphins (1969), J. Chem. Soc., 1969, 627-637.